EC 1.8.1.13: bis-gamma-glutamylcystine reductase

Other names: bis-gamma-glutamylcystine reductase (NADPH); NADPH:bis-gamma-glutamylcysteine oxidoreductase
Class: Oxidoreductases (EC 1.-.-.-) > Acting on a sulfur group of donors (EC 1.8.-.-) > With NAD(+) or NADP(+) as acceptor (EC 1.8.1.-)
Reaction catalysed:
- 2 gamma-L-glutamyl-L-cysteine + NADP(+) = bis-gamma-glutamylcystine + NADPH + H(+)
Rhea reactions: 2 gamma-L-glutamyl-L-cysteine + NADP(+) = bis-gamma-glutamylcystine + NADPH + H(+) (RHEA:11980)
Comments:
- The enzyme, which is found only in halobacteria, maintains the concentration of gamma-glutamylcysteine, the major low molecular weight thiol in halobacteria.
- Not identical with EC 1.8.1.7 or EC 1.8.1.14.
- Formerly EC 1.6.4.9.
